Text mining of the figure suggests these Homo sapiens genes: SERPING1, VEGFA, VEGFB, VEGFC, VEGFD, PGF, SPACA9, SPG21, CPN1, CYP11B1, CPNE1, PLG

Caption: Proposed classification of recurrent angioedema based on underlying endotypes.Footnote: This classification is based on current knowledge and existing scientific evidence and may evolve as understanding of HAE expands with new data.a The mechanism has not been fully elucidated and may not involve the bradykinin pathway.Abbreviations: HAE: hereditary angioedema; AAE-C1-INH: acquired angioedema; C1-INH: C1 inhibitor; VEGF: vascular endothelial growth factor; HAE-C1-INH: HAE with C1-INH deficiency; HAE-nC1-INH: HAE with normal C1-INH; HAE-ANGPT1: HAE with angiopoietin-1 (ANGPT1) mutation; HAE-CPN1: HAE with carboxypeptidase N (CPN1) mutation; HAE-DAB2IP: HAE with DAB2-interacting protein (DAB2IP) mutation; HAE-FXII: HAE with factor 12 (F12) mutation; HAE-HS3ST6: HAE with heparan sulfate-3-O-sulfotransferase 6 (HS3ST6) mutation; HAE-KNG1: HAE with kininogen 1 (KNG1) mutation; HAE-MYOF: HAE with myoferlin (MYOF) mutation; HAE-PLG: HAE with plasminogen (PLG) mutation
Paper: The 2025 WAO Guidelines for the classification, diagnosis, and treatment of hereditary angioedema, with consideration of worldwide disparities☆. Daniel O. Vázquez, et al. World Allergy Organ J. 2026 May;19(5). PMC13184495, F1
Pathway figure: Proposed classification of recurrent angioedema based on underlying endotypes
